Reaction: C50 Medium chaing length phenyl Polyhydroxyalkanoate [side 1] = C50 Medium chaing length phenyl Polyhydroxyalkanoate [side 2]
Mass and charge balanced. Transport between compartments.

The same reaction in each source database:
- BiGG: C50 Medium chaing length phenyl Polyhydroxyalkanoate [model boundary] = C50 Medium chaing length phenyl Polyhydroxyalkanoate [cytosol]

Names: C50pPHA demand

Source identifiers: BiGG DM_C50pPHA_c
MetaNetX MNXR155878
